Reaction: Glycine + Chenodeoxyglycocholoyl-CoA <-> Coenzyme A + Chenodeoxyglycocholate (SABIO-RK)